Reaction: NADH (MNXM10) + H(+) (MNXM1) + 5-formyl-3-hydroxy-2-methylpyridine-4-carboxylate (MNXM35254) = 4-pyridoxate (MNXM1530) + NAD(+) (MNXM8)
Mass and charge balanced.
Compounds:
- NADH (MNXM10; chebi:57945), C21H27N7O14P2, charge -2, SMILES NC(=O)C1=CN([C@@H]2O[C@H](COP(=O)([O-])OP(=O)([O-])OC[C@H]3O[C@@H](N4C=NC5=C4N=CN=C5N)[C@H](O)[C@@H]3O)[C@@H](O)[C@H]2O)C=CC1
- H(+) (MNXM1; mnx:PROTON), H, charge 1, SMILES [H+]
- 5-formyl-3-hydroxy-2-methylpyridine-4-carboxylate (MNXM35254; chebi:140633), C8H6NO4, charge -1, SMILES CC1=NC=C(C=O)C(C(=O)[O-])=C1O
- 4-pyridoxate (MNXM1530; chebi:30959), C8H8NO4, charge -1, SMILES CC1=NC=C(CO)C(C(=O)[O-])=C1O
- NAD(+) (MNXM8; chebi:57540), C21H26N7O14P2, charge -1, SMILES NC(=O)C1=CC=C[N+]([C@@H]2O[C@H](COP(=O)([O-])OP(=O)([O-])OC[C@H]3O[C@@H](N4C=NC5=C4N=CN=C5N)[C@H](O)[C@@H]3O)[C@@H](O)[C@H]2O)=C1

The same reaction in each source database:
- MetaCyc: 4-pyridoxate + NAD+ <= 5-formyl-3-hydroxy-2-methylpyridine-4-carboxylate + NADH + H+
- Rhea: 5-formyl-3-hydroxy-2-methylpyridine-4-carboxylate + NADH + H(+) = 4-pyridoxate + NAD(+)
- SABIO-RK: NAD+ + 4-Pyridoxate = NADH + H+ + 2-Methyl-3-hydroxy-5-formylpyridine-4-carboxylate
- ModelSEED: NAD + 4-Pyridoxate = NADH + H+ + 5-Formyl-3-hydroxy-2-methylpyridine-4-carboxylate
- ModelSEED: NAD + 4-Pyridoxate = NADH + H+ + 5-formyl-3-hydroxy-2-methylpyidine-4-carboxylate

Names: R02993
EC numbers: 1.1.1; 1.1.1.-
Source identifiers: MetaCyc RXN-19622, Rhea 63260, SABIO-RK 2845, ModelSEED rxn11565, ModelSEED rxn42455
MetaNetX MNXR147948
